Pathway figure: Epigenetic switch reveals CRISPR/Cas9 response to cytosine methylation in plants
Paper: Epigenetic switch reveals CRISPR/Cas9 response to cytosine methylation in plants. Sarah Raffan, et al. New Phytol. 2022 Sep;235(6):2146-2148. PMC9545223, F1

Caption: Schematic overview of the molecular mechanism of the RNA‐dependent DNA methylation (RdDM) pathway. (a) Open chromatin representing active transcription. (b) In order to induce the RdDM pathway, a recombinant viral DNA is developed by adding a fragment of target region into a Tobacco rattle virus (TRV) VIGS vector and transforming the vector into Agrobacterium tumefaciens. Upon infection, T‐DNA containing the recombinant viral genome is transcribed by the host’s RNA polymerase (in yellow) to produce single stranded RNA (ssRNA), which then is converted to double‐stranded RNA (dsRNA) by RNA‐dependent RNA polymerase (in grey). DICER‐like enzymes recognize the dsRNA molecules and cleave them into short, interfering RNAs (siRNA). Argonaute (AGO4; in green) with target‐specific virus‐derived, siRNAs, directs plant‐encoded DNA methyltransferases to methylate cytosine residues in DNA at sites with sequence complementarity to the siRNA. Finally, DNA methylation induces chromatin condensation. [Colour figure can be viewed at wileyonlinelibrary.com]
